ypdP to ypdQ operon
Bacillus subtilis 168, SubtiWiki

Genes in order:
1. ypdP (BSU_21980): S protein of queuosine precursor ECF transporter
2. ypdQ (BSU_21990): unknown
